ModelSEED model template for mycobacteria. Each reaction is followed by the functional roles that bring it into a model.

Farnesyldiphosphate <=> PPi + Pentalenene (rxn01656; conditional)
2 NADPH + 2 O2 + 2 H+ + Pentalenene => 3 H2O + 2 NADP + Pentalen-13-al (rxn16655; gapfilling)
Farnesyldiphosphate <=> PPi + Trichodiene (rxn01657; conditional)
Farnesyldiphosphate <=> PPi + Aristolochene (rxn01658; conditional)
H2O + Supraene <=> Tetrahymanol (rxn02064; conditional)
2-trans,6-trans-Farnesol <=> 2-cis,6-trans-Farnesol (rxn02338; conditional)
  requires: farnesol 2-isomerase (EC 5.2.1.9)
Squalene 2,3-oxide <=> Lupeol (rxn04327; conditional)
Supraene <=> Diploptene (rxn05070; conditional)
H2O + Supraene <=> 22-Hopanol (rxn05071; conditional)
Farnesyldiphosphate <=> PPi + Amorpha-4,11-diene (rxn07446; conditional)
H2O + Farnesyldiphosphate <=> PPi + Germacradienol (rxn07462; conditional)
Farnesyldiphosphate <=> PPi + (+)-Valencene (rxn14163; conditional)
Farnesyldiphosphate <=> PPi + beta-Farnesene (rxn14215; conditional)
H2O + Farnesyldiphosphate <=> PPi + Levomenol (rxn14233; conditional)
Farnesyldiphosphate <=> PPi + alpha-Farnesene (rxn14294; conditional)
NADPH + O2 + H+ + (5S)-Albaflavenol => 2 H2O + NADP + Albaflavenone (rxn15822; gapfilling)
NADPH + O2 + H+ + (5R)-Albaflavenol => 2 H2O + NADP + Albaflavenone (rxn15824; gapfilling)
H2O + Farnesyldiphosphate <=> PPi + 8-epi-Cedrol (rxn16002; gapfilling)
Squalene 2,3-oxide => Taraxerol (rxn16318; gapfilling)
Farnesyldiphosphate => PPi + 5-Epiaristolochene (rxn16418; gapfilling)
2 NADPH + 2 O2 + 2 H+ + 5-Epiaristolochene => 2 H2O + 2 NADP + Capsidiol (rxn16417; gapfilling)
NADPH + O2 + H+ + Solavetivol => 2 H2O + NADP + Solavetivone (rxn16421; gapfilling)
Farnesyldiphosphate <=> PPi + (+)-alpha-Barbatene (rxn16456; gapfilling)
beta-Bisabolene => (S)-beta-Macrocarpene (rxn16467; gapfilling)
Squalene 2,3-oxide => Cucurbitadienol (rxn16534; gapfilling)
Squalene 2,3-oxide => (17Z)-Protosta-17(20),24-dien-3beta-ol (rxn16535; gapfilling)
H2O + Squalene 2,3-oxide => Arabidiol (rxn16546; gapfilling)
Squalene 2,3-oxide => Thalianol (rxn16555; gapfilling)
Squalene 2,3-oxide => Germanicol (rxn16556; gapfilling)
Squalene 2,3-oxide => Isomultiflorenol (rxn16557; gapfilling)
Supraene => Dammara-20,24-diene (rxn16558; gapfilling)
H2O + Squalene 2,3-oxide => Lupan-3beta,20-diol (rxn16591; gapfilling)
Squalene 2,3-oxide => Tirucalla-7,24-dien-3beta-ol (rxn16754; gapfilling)
Farnesyldiphosphate => PPi + (+)-beta-Chamigrene (rxn24915; gapfilling)

Name of this pathway: Sesquiterpenoid and triterpenoid biosynthesis